Drug group: Mebeverine
KEGG drug group DG00030

Class
* Neuropsychiatric agent
* DG01491  Muscarinic cholinergic receptor antagonist

Members
* D08160  Mebeverine (INN)
* D04868  Mebeverine hydrochloride (USAN)

Comment
* ATC code: A03AA04
